MNXR165822: dolichol O-acyltransferase

Reaction: hexadecanoyl-CoA + a di-trans,poly-cis-dolichol = a di-trans,poly-cis-dolichyl hexadecanoate + CoA
Not balanced or not checked.
EC numbers: 2.3.1.123 (dolichol O-acyltransferase)

The same reaction in each source database:
- Rhea 16685: a di-trans,poly-cis-dolichol + hexadecanoyl-CoA = a di-trans,poly-cis-dolichyl hexadecanoate + CoA
